Pathway figure: Schematic diagram of the IP3 cytoplasmic Ca2+ branch of the PLC-mediated GqPCR signaling pathway studied in  (modified from Fig
Paper: A mechanism for different receptors coupled to the same G protein to generate different responses mediated by different second messengers. Don-On Daniel Mak. J Gen Physiol. 2013 May;141(5):513-516. PMC3639579, Figure 1
Automatic matches of the figure's words to Homo sapiens gene names (unchecked): PLCZ1, PLCG2, PLCB2, PLCG1, PLCD1, KCNQ3, PLCD4, PLCB1, ATP2A3, PLCD3, KCNQ2, ATP2A1, PLCB4, PLCB3, PLCE1, ATP2A2

Caption: A schematic diagram of the IP3 cytoplasmic Ca2+ branch of the PLC-mediated GqPCR signaling pathway studied in (modified from Fig. 5 A in ). Elements highlighted in green were monitored in experiments described in , and those in gray are not directly described in .
